Pathway figure: HUSCs alleviating IMQ-induced psoriasis in mice
Paper: Human urine-derived stem cells alleviate psoriasis by suppressing JAK2/STAT3 pathway-mediated macrophage polarization. You-Qiong Zhuo, et al. Stem Cell Res Ther. 2026;17(NA). PMC12821196, F8
Possible Homo sapiens genes, matched automatically to the figure's text: IL10, ARG1, JAK2, STAT3
Possible Mus musculus genes, matched automatically to the figure's text: Cxcl15, Il10, Arg1, Jak2, Stat3

Caption: Mechanism of hUSCs alleviating IMQ-induced psoriasis in mice. hUSCs alleviated IMQ-induced psoriasis by suppressing the expression of skin inflammatory factors, promoted M2 and suppressed M1 polarization of macrophages, and in tern, inhibiting NETs production in the skin lesion sites. Mechanistically, hUSCs-derived TGF-β1 inhibitd the JAK2/STAT3 pathway to shift M1 to M2 macrophage polarization, mitigating IMQ-induced psoriasis
